Type: protein
Organism: Homo sapiens

Targets:
1. [this protein] up-regulates Apoptosis (phenotype) (indirect). PMID 19127412
2. [this protein] up-regulates Cell_death (phenotype) (indirect). PMID 19127412
3. [this protein] up-regulates NFIB by binding. PMID 24801505
4. [this protein] up-regulates NFIX by binding. PMID 24801505
5. [this protein] increases the expression of CDKN1B by transcriptional regulation (indirect). PMID 16331276
6. [this protein] increases the expression of HSPA1A by transcriptional regulation (indirect). PMID 19486887
7. [this protein] increases the expression of HSPA1B by transcriptional regulation (indirect). PMID 19486887
8. [this protein] increases the expression of KRT7 by transcriptional regulation (indirect). PMID 20043065
9. [this protein] increases the expression of LOXL2 by transcriptional regulation (indirect). PMID 20043065
10. [this protein] increases the expression of SFTPB by transcriptional regulation (indirect). PMID 18003659, PMID 12161428
11. [this protein] represses the expression of AR by transcriptional regulation. PMID 24875621
12. [this protein] represses the expression of BCL2 by transcriptional regulation (indirect). PMID 19127412

Regulator: FOXA1
Identifier: P55317
Protein name: Hepatocyte nuclear factor 3-alpha